Relations of Homo sapiens TCF4 in Comparative Toxicogenomics Database, through Pathway Commons
Pathway Commons computed the links between genes from records about chemicals. Many just mean that two genes share a chemical or a treatment in the cited papers.

TCF4 has its expression controlled by NOG [PMID 27188386]; TGFB1 [PMID 30165855].
TCF4 has its state changed by ABCB1 [PMID 15112361, 15670774]; GSK3B [PMID 19429245]; HDAC6 [PMID 22552774]; HRAS [PMID 14971653, 27323401]; SLC22A1 [PMID 15670774, 24947867]; SLCO1A2 [PMID 15670774, 24947867]; SLCO1B1 [PMID 15670774, 24947867]; SLCO1B3 [PMID 15670774, 24947867]; SLCO2A1 [PMID 15670774, 24947867]; SLCO2B1 [PMID 15670774, 24947867]; SLCO5A1 [PMID 15670774, 24947867].
TCF4 is affected by (-)-epigallocatechin 3-gallate [PMID 22079256]; 17beta-estradiol [PMID 17404688, 30165855]; 17beta-hydroxy-5alpha-androstan-3-one [PMID 29581250]; 3-Nitrobenzanthrone [PMID 34036453]; 4,4'-sulfonyldiphenol [PMID 31601247, 34979203]; 5-aza-2'-deoxycytidine [PMID 23300844]; Arsenic Trioxide [PMID 15761015]; Butylbenzyl phthalate [PMID 22552774]; CGP 52608 [PMID 28238834]; Copper [PMID 20971185]; Destruxin B [PMID 22465936, 24434019]; N(alpha)-methyl-L-tryptophan [PMID 31054353]; N-tosyl-L-phenylalanyl chloromethyl ketone [PMID 17030184]; Resveratrol [PMID 22935447]; S-(1,2-dichlorovinyl)-L-cysteine [PMID 33725128]; Zinc deficiency [PMID 22171008]; acetylsalicylic acid [PMID 11593435]; acrolein [PMID 32699268]; aflatoxin B1 [PMID 30157460]; all-trans-retinoic acid [PMID 20530235, 21934132, 33167477]; alpha-pinene [PMID 32699268]; antimycin A [PMID 33512557]; aristolochic acid A [PMID 33212167]; benzo[a]pyrene [PMID 19770486, 20064835, 21715664, 27901495, 30157460]; benzo[e]pyrene [PMID 30157460].
TCF4 is affected by bilirubin IXalpha [PMID 20196124]; bisphenol A [PMID 31601247]; bisphenol F [PMID 31601247]; bortezomib [PMID 17895889]; bosutinib [PMID 16489032]; chromium(6+) [PMID 27323401]; cisplatin [PMID 23300844, 27392435, 27594783]; cobalt dichloride [PMID 19320972, 24386269]; crocidolite asbestos [PMID 29523930]; cyclosporin A [PMID 20106945]; deguelin [PMID 19861542, 33512557]; dibutyl phthalate [PMID 22552774]; diuron [PMID 35967413]; dorsomorphin [PMID 27188386]; ethyl methanesulfonate [PMID 23649840]; fenpyroximate [PMID 33512557]; fulvestrant [PMID 31601247]; genistein [PMID 15256057]; geraniol [PMID 27683099]; hydroquinone [PMID 31256213]; lead(0) [PMID 37386098]; lithium chloride [PMID 22935447]; methapyrilene [PMID 30157460]; methyl methanesulfonate [PMID 23649840]; methylmercury chloride [PMID 28001369].
TCF4 is affected by nickel sulfate [PMID 16780908, 22714537]; nitroglycerin [PMID 17030184]; okadaic acid [PMID 31115591]; ozone [PMID 32699268]; paraquat [PMID 35182771]; phenobarbital [PMID 19159669]; picoxystrobin [PMID 33512557]; potassium chromate [PMID 22079256]; progesterone [PMID 17404688]; pyrimidifen [PMID 33512557]; quercetin [PMID 15670774]; rotenone [PMID 33512557]; sodium arsenite [PMID 22714537, 28589171]; sulindac [PMID 11593435]; tebufenpyrad [PMID 33512557]; tert-butyl hydroperoxide [PMID 15336504]; testosterone enanthate [PMID 17440010]; thifluzamide [PMID 33512557]; torcetrapib [PMID 23228038]; toxoflavin [PMID 14749129]; trichostatin A [PMID 22552774, 26272509, 27188386]; tunicamycin [PMID 22378314]; valproic acid [PMID 23179753, 27188386, 28001369, 28853863, 29201983]; volatile organic compound [PMID 32699268].
TCF4 is in a complex with CTNNB1 [PMID 15782138, 16007074, 26619963]; LEF1; MYC; PLAUR; RORA; VIM.